Pathway: pyridoxal 5'-phosphate salvage
Organism: Salmonella gallinarum (strain 287/91 / NCTC 13346)

Class: Cofactor metabolism

Sub-pathway: pyridoxal 5'-phosphate from pyridoxamine 5'-phosphate
Step 1 of 1: Pyridoxine/pyridoxamine 5'-phosphate oxidase, gene pdxH (SG1670), UniProt B5RAL1, EC 1.4.3.5
  pyridoxamine 5'-phosphate + O2 + H2O = pyridoxal 5'-phosphate + H2O2 + NH4(+) [RHEA:15817]
  pyridoxine 5'-phosphate + O2 = pyridoxal 5'-phosphate + H2O2 [RHEA:15149]
  Cofactors: FMN
  Function: Catalyzes the oxidation of either pyridoxine 5'-phosphate (PNP) or pyridoxamine 5'-phosphate (PMP) into pyridoxal 5'-phosphate (PLP).
  Evidence for the pathway: by sequence model

Sub-pathway: pyridoxal 5'-phosphate from pyridoxine 5'-phosphate
Step 1 of 1: Pyridoxine/pyridoxamine 5'-phosphate oxidase, gene pdxH (SG1670), UniProt B5RAL1, EC 1.4.3.5
  pyridoxamine 5'-phosphate + O2 + H2O = pyridoxal 5'-phosphate + H2O2 + NH4(+) [RHEA:15817]
  pyridoxine 5'-phosphate + O2 = pyridoxal 5'-phosphate + H2O2 [RHEA:15149]
  Cofactors: FMN
  Function: Catalyzes the oxidation of either pyridoxine 5'-phosphate (PNP) or pyridoxamine 5'-phosphate (PMP) into pyridoxal 5'-phosphate (PLP).
  Evidence for the pathway: by sequence model
